# dolabradiene,[reduced NADPH---hemoprotein reductase]:oxygen oxidoreductase (3beta-hydroxy-15,16-epoxydolabrene-forming)
KEGG reaction R12224

## Equation
Dolabradiene + Oxygen + [Reduced NADPH---hemoprotein reductase] <=> 15,16-Epoxydolabrene + H2O + [Oxidized NADPH---hemoprotein reductase]

## Compounds
H2O (C00001, H2O)
Oxygen (C00007, O2)
[Reduced NADPH---hemoprotein reductase] (C03024)
[Oxidized NADPH---hemoprotein reductase] (C03161)
Dolabradiene (C22008, C20H32)
15,16-Epoxydolabrene (C22009, C20H32O)

## Enzymes
dolabradiene monooxygenase (EC 1.14.14.159)
